N-acetylneuraminate degradation in Streptococcus suis (strain P1/7)

Class: Amino-sugar metabolism

Sub-pathway: D-fructose 6-phosphate from N-acetylneuraminate
Step 3 of 5: N-acetylmannosamine-6-phosphate 2-epimerase, gene nanE (SSU1230), UniProt C5VXY0, EC 5.1.3.9
  an N-acyl-D-mannosamine 6-phosphate => an N-acyl-D-glucosamine 6-phosphate [RHEA:23932]
  aldehydo-N-acetyl-D-mannosamine 6-phosphate => N-acetyl-D-glucosamine 6-phosphate [RHEA:25257]
  Evidence for the pathway: by sequence model
